Left side:
- 3 x (R)-3-phenyllactate: CHEBI:11009; formula C9H9O3, charge -1; SMILES O=C([O-])[C@H](O)Cc1ccccc1
- (R)-lactate: CHEBI:16004; formula C3H5O3, charge -1; SMILES C[C@@H](O)C(=O)[O-]
- 4 x L-leucine [L-leucine zwitterion]: CHEBI:57427; formula C6H13NO2, charge 0; SMILES CC(C)C[C@H]([NH3+])C(=O)[O-]
- 4 x S-adenosyl-L-methionine [S-adenosyl-L-methionine zwitterion]: CHEBI:59789; formula C15H23N6O5S, charge 1; SMILES C[S+](CC[C@H]([NH3+])C(=O)[O-])C[C@H]1O[C@@H](n2cnc3c(N)ncnc32)[C@H](O)[C@@H]1O
- 8 x ATP [ATP(4−)]: CHEBI:30616; formula C10H12N5O13P3, charge -4; SMILES Nc1ncnc2c1ncn2[C@@H]1O[C@H](COP(=O)([O-])OP(=O)([O-])OP(=O)([O-])[O-])[C@@H](O)[C@H]1O
Right side:
- PF1022C: CHEBI:180463; formula C58H80N4O12, charge 0; SMILES CC(C)C[C@H]1C(=O)O[C@H](Cc2ccccc2)C(=O)N(C)[C@@H](CC(C)C)C(=O)O[C@H](Cc2ccccc2)C(=O)N(C)[C@@H](CC(C)C)C(=O)O[C@H](Cc2ccccc2)C(=O)N(C)[C@@H](CC(C)C)C(=O)O[C@H](C)C(=O)N1C
- 8 x AMP [adenosine 5'-monophosphate(2−)]: CHEBI:456215; formula C10H12N5O7P, charge -2; SMILES Nc1ncnc2c1ncn2[C@@H]1O[C@H](COP(=O)([O-])[O-])[C@@H](O)[C@H]1O
- 8 x diphosphate [diphosphate(3−)]: CHEBI:33019; formula HO7P2, charge -3; SMILES O=P([O-])([O-])OP(=O)([O-])O
- 8 x H(+) [hydron]: CHEBI:15378; formula H, charge 1; SMILES [H+]
- 4 x S-adenosyl-L-homocysteine [S-adenosyl-L-homocysteine zwitterion]: CHEBI:57856; formula C14H20N6O5S, charge 0; SMILES Nc1ncnc2c1ncn2[C@@H]1O[C@H](CSCC[C@H]([NH3+])C(=O)[O-])[C@@H](O)[C@H]1O
Reaction SMILES (left to right): O=C([O-])[C@H](O)CC1=CC=CC=C1.O=C([O-])[C@H](O)CC1=CC=CC=C1.O=C([O-])[C@H](O)CC1=CC=CC=C1.C[C@@H](O)C(=O)[O-].CC(C)C[C@H]([NH3+])C(=O)[O-].CC(C)C[C@H]([NH3+])C(=O)[O-].CC(C)C[C@H]([NH3+])C(=O)[O-].CC(C)C[C@H]([NH3+])C(=O)[O-].C[S+](CC[C@H]([NH3+])C(=O)[O-])C[C@H]1O[C@@H](N2C=NC3=C2N=CN=C3N)[C@H](O)[C@@H]1O.C[S+](CC[C@H]([NH3+])C(=O)[O-])C[C@H]1O[C@@H](N2C=NC3=C2N=CN=C3N)[C@H](O)[C@@H]1O.C[S+](CC[C@H]([NH3+])C(=O)[O-])C[C@H]1O[C@@H](N2C=NC3=C2N=CN=C3N)[C@H](O)[C@@H]1O.C[S+](CC[C@H]([NH3+])C(=O)[O-])C[C@H]1O[C@@H](N2C=NC3=C2N=CN=C3N)[C@H](O)[C@@H]1O.NC1=NC=NC2=C1N=CN2[C@@H]1O[C@H](COP(=O)([O-])OP(=O)([O-])OP(=O)([O-])[O-])[C@@H](O)[C@H]1O.NC1=NC=NC2=C1N=CN2[C@@H]1O[C@H](COP(=O)([O-])OP(=O)([O-])OP(=O)([O-])[O-])[C@@H](O)[C@H]1O.NC1=NC=NC2=C1N=CN2[C@@H]1O[C@H](COP(=O)([O-])OP(=O)([O-])OP(=O)([O-])[O-])[C@@H](O)[C@H]1O.NC1=NC=NC2=C1N=CN2[C@@H]1O[C@H](COP(=O)([O-])OP(=O)([O-])OP(=O)([O-])[O-])[C@@H](O)[C@H]1O.NC1=NC=NC2=C1N=CN2[C@@H]1O[C@H](COP(=O)([O-])OP(=O)([O-])OP(=O)([O-])[O-])[C@@H](O)[C@H]1O.NC1=NC=NC2=C1N=CN2[C@@H]1O[C@H](COP(=O)([O-])OP(=O)([O-])OP(=O)([O-])[O-])[C@@H](O)[C@H]1O.NC1=NC=NC2=C1N=CN2[C@@H]1O[C@H](COP(=O)([O-])OP(=O)([O-])OP(=O)([O-])[O-])[C@@H](O)[C@H]1O.NC1=NC=NC2=C1N=CN2[C@@H]1O[C@H](COP(=O)([O-])OP(=O)([O-])OP(=O)([O-])[O-])[C@@H](O)[C@H]1O>>CC(C)C[C@H]1C(=O)O[C@H](CC2=CC=CC=C2)C(=O)N(C)[C@@H](CC(C)C)C(=O)O[C@H](CC2=CC=CC=C2)C(=O)N(C)[C@@H](CC(C)C)C(=O)O[C@H](CC2=CC=CC=C2)C(=O)N(C)[C@@H](CC(C)C)C(=O)O[C@H](C)C(=O)N1C.NC1=NC=NC2=C1N=CN2[C@@H]1O[C@H](COP(=O)([O-])[O-])[C@@H](O)[C@H]1O.NC1=NC=NC2=C1N=CN2[C@@H]1O[C@H](COP(=O)([O-])[O-])[C@@H](O)[C@H]1O.NC1=NC=NC2=C1N=CN2[C@@H]1O[C@H](COP(=O)([O-])[O-])[C@@H](O)[C@H]1O.NC1=NC=NC2=C1N=CN2[C@@H]1O[C@H](COP(=O)([O-])[O-])[C@@H](O)[C@H]1O.NC1=NC=NC2=C1N=CN2[C@@H]1O[C@H](COP(=O)([O-])[O-])[C@@H](O)[C@H]1O.NC1=NC=NC2=C1N=CN2[C@@H]1O[C@H](COP(=O)([O-])[O-])[C@@H](O)[C@H]1O.NC1=NC=NC2=C1N=CN2[C@@H]1O[C@H](COP(=O)([O-])[O-])[C@@H](O)[C@H]1O.NC1=NC=NC2=C1N=CN2[C@@H]1O[C@H](COP(=O)([O-])[O-])[C@@H](O)[C@H]1O.NC1=NC=NC2=C1N=CN2[C@@H]1O[C@H](CSCC[C@H]([NH3+])C(=O)[O-])[C@@H](O)[C@H]1O.NC1=NC=NC2=C1N=CN2[C@@H]1O[C@H](CSCC[C@H]([NH3+])C(=O)[O-])[C@@H](O)[C@H]1O.NC1=NC=NC2=C1N=CN2[C@@H]1O[C@H](CSCC[C@H]([NH3+])C(=O)[O-])[C@@H](O)[C@H]1O.NC1=NC=NC2=C1N=CN2[C@@H]1O[C@H](CSCC[C@H]([NH3+])C(=O)[O-])[C@@H](O)[C@H]1O.O=P([O-])([O-])OP(=O)([O-])O.O=P([O-])([O-])OP(=O)([O-])O.O=P([O-])([O-])OP(=O)([O-])O.O=P([O-])([O-])OP(=O)([O-])O.O=P([O-])([O-])OP(=O)([O-])O.O=P([O-])([O-])OP(=O)([O-])O.O=P([O-])([O-])OP(=O)([O-])O.O=P([O-])([O-])OP(=O)([O-])O.[H+].[H+].[H+].[H+].[H+].[H+].[H+].[H+]
Status: approved, chemically balanced.

Enzymes curated in Swiss-Prot (1 proteins, 1 organisms):
- Rosellinia sp. (Mycelia sterilia): PF 1022-synthetase (P9WEP7; physiological direction left-to-right; experimental; PMID:10751395)

Literature: PMID:10751395, PMID:19072825

These participants make up RHEA:68760: 3 (R)-3-phenyllactate + (R)-lactate + 4 L-leucine + 4 S-adenosyl-L-methionine + 8 ATP = PF1022C + 8 AMP + 4 S-adenosyl-L-homocysteine + 8 diphosphate + 8 H(+)
Comment: This reaction starts by the activation of the substrate by ATP to form substrate-adenylate. The second step is the ligation of the substrate to the carrier domain of the NRPS (nonribosomal peptide synthetase) enzyme followed by elongation and cyclisation to form the product.
